Organism: Homo sapiens
Source: OmniPath curated transcription factor targets (part 2 of 2)

Targets, with the resources that list them, continued:
- AQP1: CollecTRI, DoRothEA, DoRothEA-A, ExTRI, HTRI, HTRIdb, TFe; PMID 21612401, 9537326
- NEK1: HTRIdb; PMID 19828020
- USO1: DoRothEA, HTRIdb, PAZAR; PMID 19828020
- NCAPD2: HTRIdb; PMID 19828020
- MAP1LC3A: DoRothEA, PAZAR; PMID 21447827
- CACNA1A: DoRothEA, HOCOMOCO, PAZAR, ReMap; PMID 21447827
- PDE2A: DoRothEA, PAZAR; PMID 21447827
- GRPEL1: DoRothEA, HTRIdb, PAZAR; PMID 19828020
- MED23: HTRIdb; PMID 19828020
- KLRB1: DoRothEA, PAZAR; PMID 21447827
- CYCS: ARACNe-GTEx, DoRothEA, HTRIdb, PAZAR; PMID 19828020
- ALDH16A1: HTRIdb; PMID 19828020
- FNIP1: DoRothEA, PAZAR; PMID 19828020, 21447827
- DHX40: DoRothEA, HOCOMOCO, HTRIdb, PAZAR; PMID 19828020
- MTFP1: HTRIdb; PMID 19828020
- KLHL31: DoRothEA, HTRIdb, PAZAR; PMID 19828020
- GNAI3: HTRIdb; PMID 19828020
- MRS2: HTRIdb; PMID 19828020
- KHNYN: HTRIdb; PMID 19828020
- GID4: DoRothEA, PAZAR; PMID 21447827
- ZNF292: DoRothEA, HTRIdb, PAZAR; PMID 19828020, 21447827
- KLHL25: DoRothEA, PAZAR; PMID 21447827
- UFSP2: HTRIdb; PMID 19828020
- TPR: DoRothEA, HTRIdb, PAZAR; PMID 19828020
- PEMT (phosphatidylethanolamine N-methyltransferase): HTRIdb; PMID 19828020
- EEF1AKMT3: HTRIdb; PMID 19828020
- CLCN2: HTRIdb; PMID 19828020
- RAPGEF1: DoRothEA, HTRIdb, ReMap; PMID 19828020
- DDX50: DoRothEA, HTRIdb, PAZAR; PMID 19828020
- LNPK: DoRothEA, HTRIdb, PAZAR; PMID 19828020
- CASC3 (CASC3 exon junction complex subunit): DoRothEA, HTRIdb, PAZAR; PMID 19828020
- DDIT4: CollecTRI, DoRothEA, DoRothEA-A, GEREDB, HTRIdb, PAZAR, TFe; PMID 17307335, 19828020, 20176937
- LMBR1 (limb development membrane protein 1): DoRothEA, PAZAR; PMID 21447827
- GADD45GIP1: DoRothEA, HTRIdb, PAZAR; PMID 19828020
- PIH1D1: HTRIdb; PMID 19828020
- GALNT18: DoRothEA, HTRIdb, PAZAR; PMID 19828020
- UBA6: ARACNe-GTEx, DoRothEA, HTRIdb, PAZAR; PMID 19828020
- MSMB: HTRIdb; PMID 19828020
- THBS2: ARACNe-GTEx, DoRothEA, PAZAR; PMID 21447827
- SOCS1: CollecTRI, DoRothEA, RegNetwork, TRED, TRRUST; PMID 20003295
- UNC5D: DoRothEA, HTRIdb, PAZAR, ReMap; PMID 19828020
- SRA1: HTRIdb; PMID 19828020
- SLC11A2: ARACNe-GTEx, CollecTRI, DoRothEA, ExTRI, PAZAR; PMID 20945371, 21447827
- CCNT1 (cyclin T1): DoRothEA, PAZAR; PMID 21447827
- ZNF217 (zinc finger protein 217): ARACNe-GTEx, CollecTRI, DoRothEA, TRRUST; PMID 21483406
- CYP26A1: HTRIdb; PMID 19828020
- URM1: DoRothEA, HTRIdb, PAZAR; PMID 19828020
- GLTPD2: HTRIdb; PMID 19828020
- FGF2: CollecTRI, DoRothEA, ExTRI, GEREDB, KEGG, TFe, TRRUST; PMID 16399861, 17536272, 17942638, 19492421
- ZBTB35: DoRothEA, JASPAR, PAZAR; PMID 19828020
- SEC23A: HTRIdb; PMID 19828020
- GOLGA1: DoRothEA, HTRIdb, PAZAR; PMID 19828020
- DOK3: HTRIdb; PMID 19828020
- GYS1: CollecTRI, DoRothEA, DoRothEA-A, HTRIdb, Pavlidis2021, TFe; PMID 19828020, 20300197
- HK2: ARACNe-GTEx, CollecTRI, DoRothEA, DoRothEA-A, ExTRI, HTRIdb, KEGG, NTNU.Curated, RegNetwork, TRED; PMID 19689405, 19828020
- SOCS6: DoRothEA, PAZAR; PMID 21447827
- PFKFB4: CollecTRI, DoRothEA, DoRothEA-A, ExTRI, GEREDB, HTRIdb, NTNU.Curated, PAZAR, RegNetwork, TRED, TRRUST; PMID 15474002, 16025159, 16311927, 19828020, 21447827
- NIM1K: HTRIdb; PMID 19828020
- SLC43A3: ARACNe-GTEx, DoRothEA, HTRIdb, PAZAR; PMID 19828020
- OR7A10: DoRothEA, PAZAR; PMID 21447827
- PDE4D: ARACNe-GTEx, DoRothEA, HTRIdb, PAZAR, ReMap; PMID 19828020
- ANGPTL6: HTRIdb; PMID 19828020
- TRPV6: HTRIdb; PMID 19828020
- RNF187: DoRothEA, JASPAR, PAZAR; PMID 19828020
- VEGFB: CollecTRI, DoRothEA, KEGG, TRRUST; PMID 21731766
- ODR4: HTRIdb; PMID 19828020
- GPHN: DoRothEA, PAZAR; PMID 21447827
- USP21: HTRIdb; PMID 19828020
- ARNT2: CollecTRI, DoRothEA, TRRUST; PMID 12239177
- SCN1B: HTRIdb; PMID 19828020
- SOS1: DoRothEA, HTRIdb, PAZAR; PMID 19828020
- RLF: DoRothEA, HTRIdb, PAZAR; PMID 19828020
- DSP: HTRIdb; PMID 19828020
- CDC27: HTRIdb; PMID 19828020
- E2F3: ARACNe-GTEx, CollecTRI, DoRothEA, TRRUST; PMID 20308562
- ABCB6: HTRIdb; PMID 19828020
- CANX: HTRIdb; PMID 19828020
- WDR36 (WD repeat domain 36): DoRothEA, HTRIdb, PAZAR; PMID 19828020
- RNMT: HTRIdb; PMID 19828020
- ARL6IP4: HTRIdb; PMID 19828020
- APBB3: HTRIdb; PMID 19828020
- UTRN: ARACNe-GTEx, DoRothEA, PAZAR; PMID 21447827
- DDX25: KEGG
- LMLN: DoRothEA, HTRIdb, PAZAR; PMID 19828020
- SEC61G: ARACNe-GTEx, DoRothEA, HTRIdb, PAZAR; PMID 19828020, 21447827
- C8A: HTRIdb; PMID 19828020
- PKM (pyruvate kinase M1/2): ARACNe-GTEx, CollecTRI, DoRothEA, DoRothEA-A, HTRIdb, IntAct, KEGG; PMID 19828020
- CCL2: ARACNe-GTEx, CollecTRI, CytReg, DoRothEA, DoRothEA-A, ExTRI, SIGNOR, TFe; PMID 17474992, 27271610
- NAA30: DoRothEA, PAZAR; PMID 21447827
- FGFR1OP2: HTRIdb; PMID 19828020
- IPMK (inositol polyphosphate multikinase): ARACNe-GTEx, DoRothEA, HTRIdb, PAZAR; PMID 19828020
- ATG9A: DoRothEA, HTRIdb, PAZAR; PMID 19828020
- POLR2H: DoRothEA, HTRIdb, PAZAR; PMID 19828020
- HDAC11: HTRIdb; PMID 19828020
- PRKN: HTRIdb; PMID 19828020
- VDAC1 (voltage dependent anion channel 1): ARACNe-GTEx, DoRothEA, HTRIdb, PAZAR; PMID 19828020
- ACYP1: HTRIdb; PMID 19828020
- ARHGAP18: HTRIdb; PMID 19828020
- KDM1A: CollecTRI, SIGNOR; PMID 32938217
- EGLN1: CollecTRI, DoRothEA, ExTRI, NTNU.Curated, PAZAR, Pavlidis2021, RegNetwork, TFe, TRED, TRRUST; PMID 12839937, 15563275, 16157596, 18072750, 19628018, 20574527, 22075993, 22451659 and 2 more
- LARGE1 (LARGE xylosyl- and glucuronyltransferase 1): DoRothEA, PAZAR; PMID 21447827
- PPCS (phosphopantothenoylcysteine synthetase): HTRIdb; PMID 19828020
- GAPDH: ARACNe-GTEx, CollecTRI, DoRothEA, DoRothEA-A, ExTRI, GEREDB, HOCOMOCO, HTRIdb, KEGG, NTNU.Curated, PAZAR, RegNetwork, TFactS, TFe, TRED, TRRUST; PMID 11955624, 12193088, 15132953, 15967517, 19828020, 21338575
- SPRYD7: DoRothEA, HTRIdb, PAZAR; PMID 19828020
- TM9SF4: CollecTRI, SIGNOR; PMID 25961573
- MYL4: HTRIdb; PMID 19828020
- ADORA2B (adenosine A2b receptor): CollecTRI, DoRothEA, DoRothEA-A, HTRIdb, PAZAR, TFe; PMID 19828020
- DRC9 (dynein regulatory complex subunit 9): HTRIdb; PMID 19828020
- HGS: DoRothEA, HTRIdb, PAZAR; PMID 19828020
- YAP1: HTRIdb; PMID 19828020
- PPME1: DoRothEA, HTRIdb, PAZAR; PMID 19828020
- NFE2L1: DoRothEA, HTRIdb, PAZAR; PMID 19828020
- DAZL: DoRothEA, PAZAR; PMID 21447827
- SCRN1: DoRothEA, HOCOMOCO, HTRIdb, PAZAR; PMID 19828020
- SPRY1: DoRothEA, HTRIdb, JASPAR, PAZAR; PMID 19828020, 21447827
- RECQL: ARACNe-GTEx, DoRothEA, HTRIdb, PAZAR; PMID 19828020
- SERGEF: DoRothEA, HTRIdb, PAZAR; PMID 19828020
- PPP4R3B: DoRothEA, HTRIdb, PAZAR; PMID 19828020
- SMCR8: HTRIdb; PMID 19828020
- ELL: HTRIdb; PMID 19828020
- MIX23: HTRIdb; PMID 19828020
- BRK1: HTRIdb; PMID 19828020
- ZNF398: DoRothEA, HTRIdb, PAZAR; PMID 19828020
- FGF22: HTRIdb; PMID 19828020
- GNG3: HTRIdb; PMID 19828020
- FAM193B: HTRIdb; PMID 19828020
- DPP6 (dipeptidyl peptidase like 6): DoRothEA, PAZAR; PMID 21447827
- BAX: CollecTRI, DoRothEA, ExTRI, GEREDB, RegNetwork, TRED, TRRUST; PMID 15706354, 17558861, 18366759, 24349374
- LEKR1: DoRothEA, HTRIdb, PAZAR; PMID 19828020
- ATG4B: HTRIdb; PMID 19828020
- WNT2B: DoRothEA, HTRIdb, PAZAR; PMID 19828020
- EIF3D (eukaryotic translation initiation factor 3 subunit D): DoRothEA, HTRIdb, PAZAR; PMID 19828020
- PAIP2: DoRothEA, HTRIdb, PAZAR; PMID 19828020
- ZNF248: HTRIdb; PMID 19828020
- ALDOA: CollecTRI, DoRothEA, DoRothEA-A, ExTRI, HTRIdb, KEGG, PAZAR, RegNetwork, SIGNOR, TFactS, TFe, TRED, TRRUST; PMID 19828020, 8089148, 8955077, 9748288
- RAD23B: ARACNe-GTEx, DoRothEA, HTRIdb, PAZAR, ReMap; PMID 19828020
- TNNT3: HTRIdb; PMID 19828020
- FBL: DoRothEA, HTRIdb, PAZAR; PMID 19828020
- ITGB3: CollecTRI, ExTRI, HTRIdb; PMID 23640055, 19828020
- WDPCP: HTRIdb; PMID 19828020
- TARS1: ARACNe-GTEx, DoRothEA, HTRIdb, PAZAR; PMID 19828020
- PPOX (protoporphyrinogen oxidase): HTRIdb; PMID 19828020
- GMCL1: DoRothEA, PAZAR; PMID 21447827
- TBC1D17: ARACNe-GTEx, DoRothEA, HTRIdb, PAZAR; PMID 19828020
- SLC6A19: HTRIdb; PMID 19828020
- HLA-G: HTRIdb; PMID 19828020
- WDR54: DoRothEA, HTRIdb, PAZAR; PMID 19828020
- CLEC4C: DoRothEA, PAZAR; PMID 21447827
- C1orf54: HTRIdb; PMID 19828020
- OPA3: DoRothEA, HTRIdb, PAZAR; PMID 19828020
- GEMIN7: DoRothEA, HTRIdb, PAZAR; PMID 19828020
- ZNF395: HTRIdb; PMID 19828020
- PLOD1: HTRIdb; PMID 19828020
- PIK3CA: CollecTRI, DoRothEA, TRRUST; PMID 23060442
- GPT2: HTRIdb; PMID 19828020
- ENO2: CollecTRI, DoRothEA, DoRothEA-A, HTRIdb, JASPAR, KEGG, PAZAR; PMID 19828020
- SLC2A3: CollecTRI, ExTRI, GEREDB, HTRIdb; PMID 11943784, 15809491, 17442736, 17983831, 22104347, 23321477, 19828020
- CHST15: HTRIdb; PMID 19828020
- NUP58: HTRIdb; PMID 19828020
- UBA5: DoRothEA, HTRIdb, PAZAR; PMID 19828020
- MAN2B2: HTRIdb; PMID 19828020
- H2AC25 (H2A clustered histone 25): HTRIdb; PMID 19828020
- OGFOD2: DoRothEA, HTRIdb, JASPAR, PAZAR; PMID 19828020
- GCK: CollecTRI, DoRothEA, ExTRI, GEREDB, RegNetwork, TRED, TRRUST; PMID 14612449, 15134337
- LCN10: HTRIdb; PMID 19828020
- LPO: DoRothEA, HTRIdb, PAZAR; PMID 19828020
- CSTF2T: DoRothEA, HTRIdb, PAZAR; PMID 19828020
- PRDM1: DoRothEA, PAZAR; PMID 21447827
- SEPTIN7: DoRothEA, PAZAR; PMID 19828020
- H4C9: DoRothEA, HTRIdb, PAZAR; PMID 19828020
- BRINP1: DoRothEA, PAZAR; PMID 21447827
- LINC03040: HTRIdb; PMID 19828020
- TTLL11: DoRothEA, PAZAR; PMID 21447827
- DMXL1: DoRothEA, HTRIdb, PAZAR; PMID 19828020
- TLR6: CollecTRI, DoRothEA, TFe, TRRUST; PMID 18159247
- ARL16: HTRIdb; PMID 19828020
- SMS: DoRothEA, HTRIdb, PAZAR; PMID 19828020
- NDRG1: CollecTRI, DoRothEA, ExTRI, GEREDB, PAZAR; PMID 14729612, 22116304, 23526365, 21447827
- TUBB3: ARACNe-GTEx, CollecTRI, DoRothEA, ExTRI, TFe, TRRUST; PMID 18178340, 21176881
- SMAP2: DoRothEA, PAZAR; PMID 19828020
- RECK: CollecTRI, DoRothEA, ExTRI, Pavlidis2021, TRRUST; PMID 20080132, 20442303, 21468925
- LOX: CollecTRI, DoRothEA, DoRothEA-A, ExTRI, GEREDB, HTRIdb, PAZAR, TRRUST; PMID 17685448, 18037992, 19828020, 20956321, 21239473
- FBXO16: DoRothEA, PAZAR; PMID 21447827
- XXYLT1: DoRothEA, HTRIdb, PAZAR, ReMap; PMID 19828020
- ITGB2: CollecTRI, DoRothEA, ExTRI, GEREDB, RegNetwork, TFactS, TFe, TRED, TRRUST; PMID 15235127, 20517715
- CHCHD6: DoRothEA, HTRIdb, PAZAR; PMID 19828020
- NRN1: DoRothEA, HTRIdb, PAZAR; PMID 19828020
- PMS1 (PMS1 homolog 1, mismatch repair system component): HTRIdb; PMID 19828020
- EMSY: DoRothEA, HTRIdb, PAZAR; PMID 19828020
- KDM3A: CollecTRI, DoRothEA, DoRothEA-A, ExTRI, HTRIdb, PAZAR, SIGNOR, TFe; PMID 18538129, 19828020, 22318714, 32938217
- ASPH: DoRothEA, HTRIdb, PAZAR; PMID 19828020
- EGFR (epidermal growth factor receptor): DoRothEA, PAZAR, ReMap; PMID 21447827
- ZMYND8: DoRothEA, HOCOMOCO, HTRIdb, PAZAR, ReMap; PMID 19828020
- CA9: CollecTRI, DoRothEA, DoRothEA-A, ExTRI, HTRIdb, PAZAR, Pavlidis2021, RegNetwork, TFe, TRED, TRRUST; PMID 11156414, 12154057, 12171890, 15184875, 15199132, 15833446, 16270297, 17486380 and 6 more
- HPS3 (HPS3 biogenesis of lysosomal organelles complex 2 subunit 1): DoRothEA, PAZAR; PMID 21447827
- TIMM13: DoRothEA, PAZAR; PMID 21447827
- ADAMTS9: ARACNe-GTEx, DoRothEA, HTRIdb, PAZAR; PMID 19828020
- TRMU: DoRothEA, HTRIdb, PAZAR; PMID 19828020
- LRRC4: DoRothEA, PAZAR; PMID 21447827
- ACAD11: HTRIdb; PMID 19828020
- RPL3: DoRothEA, HTRIdb, JASPAR, PAZAR; PMID 19828020
- TICAM2: DoRothEA, PAZAR; PMID 21447827
- PGAM4: KEGG
- BHLHE40: CollecTRI, DoRothEA, DoRothEA-A, FANTOM4, HTRIdb, PAZAR, ReMap, RegNetwork, TFe, TRED; PMID 19828020, 21447827
- GPRIN3: DoRothEA, PAZAR; PMID 21447827
- NEGR1: DoRothEA, HTRIdb, PAZAR; PMID 19828020
- ACOX1: HTRIdb; PMID 19828020
- VMO1: HTRIdb; PMID 19828020
- ZNF311: HTRIdb; PMID 19828020
- BDKRB1: HTRIdb; PMID 19828020
- CIART: DoRothEA, HTRIdb, JASPAR, PAZAR; PMID 19828020
- DYNLL1: DoRothEA, HTRIdb, PAZAR; PMID 19828020
- KHDC4: HTRIdb; PMID 19828020
- LDHAL6A: KEGG
- SEC14L4: HTRIdb; PMID 19828020
- ZDBF2: DoRothEA, HTRIdb, PAZAR; PMID 19828020
- NOP58: ARACNe-GTEx, DoRothEA, HTRIdb, PAZAR; PMID 19828020
- RAVER1: HTRIdb; PMID 19828020
- KLK3: CollecTRI, DoRothEA, ExTRI, TFactS, TFe, TRRUST; PMID 17426252, 23884959
- TSR1: ARACNe-GTEx, DoRothEA, HTRIdb, PAZAR; PMID 19828020
- HNRNPL: DoRothEA, HTRIdb, PAZAR; PMID 19828020
- GPHA2: DoRothEA, PAZAR; PMID 21447827
- MPI: DoRothEA, HTRIdb, PAZAR; PMID 19828020
- MPP2: DoRothEA, HTRIdb, PAZAR; PMID 19828020
- SUMF1: DoRothEA, PAZAR; PMID 21447827
- ZMYND15: HTRIdb; PMID 19828020
- MEAK7: DoRothEA, PAZAR; PMID 21447827
- KDM7A: CollecTRI, SIGNOR; PMID 32938217
- GZMM: HTRIdb; PMID 19828020
- TPD52: DoRothEA, PAZAR; PMID 21447827
- USP37: HTRIdb; PMID 19828020
- JUNB: DoRothEA, HTRIdb, PAZAR; PMID 19828020
- MLLT10: HTRIdb; PMID 19828020
- TWIST1: CollecTRI, DoRothEA, ExTRI, NTNU.Curated, TFe, TRRUST; PMID 18297062, 18635960, 21931630, 23623921
- NDC1 (NDC1 transmembrane nucleoporin): DoRothEA, HTRIdb, PAZAR; PMID 19828020
- FBXO15: HTRIdb; PMID 19828020
- SAFB2 (scaffold attachment factor B2): DoRothEA, PAZAR; PMID 21447827
- RPL36: HTRIdb; PMID 19828020
- CARNS1: HTRIdb; PMID 19828020
- ZFP36L1: HTRIdb; PMID 19828020
- DCAF13: HTRIdb; PMID 19828020
- IP6K1: DoRothEA, HTRIdb, PAZAR; PMID 19828020
- GTF3C4 (general transcription factor IIIC subunit 4): DoRothEA, HTRIdb, PAZAR; PMID 19828020
- ANAPC16 (anaphase promoting complex subunit 16): HTRIdb; PMID 19828020
- HSD11B1L: HTRIdb; PMID 19828020
- KDM6B: CollecTRI, SIGNOR; PMID 32938217
- TWIST2: CollecTRI, DoRothEA, TRRUST; PMID 21931630
- CXCL12: CollecTRI, DoRothEA, RegNetwork, TFe, TRED, TRRUST; PMID 12384916
- TM2D3: HTRIdb; PMID 19828020
- BHLHE41 (basic helix-loop-helix family member e41): CollecTRI, DoRothEA, DoRothEA-A, ExTRI, FANTOM4, HTRIdb, PAZAR, RegNetwork, TFe, TRED; PMID 12354771, 19828020
- CXCR4: CollecTRI, DoRothEA, ExTRI, GEREDB, NTNU.Curated, PAZAR, Pavlidis2021, TFe, TRRUST; PMID 16840440, 17075581, 17083723, 19212630, 19830694, 20007689, 20102637, 20869949 and 1 more
- ZNF790: HTRIdb; PMID 19828020
- SYT6: DoRothEA, PAZAR; PMID 21447827
- RIT1: HTRIdb; PMID 19828020
- KIAA2013 (KIAA2013): DoRothEA, HTRIdb, PAZAR; PMID 19828020
- TLCD3A: DoRothEA, HTRIdb, PAZAR; PMID 19828020
- WDR89: DoRothEA, HTRIdb, PAZAR; PMID 19828020
- CTDP1: DoRothEA, HTRIdb, JASPAR, PAZAR; PMID 19828020
- KDM4B: CollecTRI, DoRothEA, DoRothEA-A, HTRIdb, PAZAR, ReMap, SIGNOR, TFe; PMID 19828020, 20682797, 32938217
- DUS3L (dihydrouridine synthase 3 like): DoRothEA, HTRIdb, PAZAR; PMID 19828020
- DCUN1D2: HTRIdb; PMID 19828020
- ACBD5: DoRothEA, HTRIdb, PAZAR; PMID 19828020
- SEC24C: DoRothEA, HTRIdb, PAZAR; PMID 19828020
- PGAM1: ARACNe-GTEx, CollecTRI, DoRothEA, DoRothEA-A, HTRIdb, KEGG, PAZAR; PMID 19828020
- TIAM1: DoRothEA, HTRIdb, ReMap; PMID 19828020
- SDC2: HTRIdb; PMID 19828020
- ETAA1: DoRothEA, PAZAR; PMID 21447827
- PPP5C: CollecTRI, DoRothEA, DoRothEA-A, HTRIdb, PAZAR, TFe; PMID 19828020
- PDE12 (phosphodiesterase 12): ARACNe-GTEx, DoRothEA, HTRIdb, PAZAR; PMID 19828020
- ANXA4: DoRothEA, HTRIdb, PAZAR; PMID 19828020
- LOXL3 (lysyl oxidase like 3): DoRothEA, PAZAR; PMID 21447827
- CCDC34: DoRothEA, HTRIdb, PAZAR; PMID 19828020
- DNM1L: ARACNe-GTEx, DoRothEA, PAZAR; PMID 21447827
- RIOK1: ARACNe-GTEx, DoRothEA, PAZAR; PMID 21447827
- POLL (DNA polymerase lambda): DoRothEA, HTRIdb, PAZAR; PMID 19828020
- RRM2: DoRothEA, HTRIdb, PAZAR; PMID 19828020
- LZIC: HTRIdb; PMID 19828020
- SEZ6L2: DoRothEA, PAZAR; PMID 21447827
- SH3BP1: HTRIdb; PMID 19828020
- ITFG2: DoRothEA, HTRIdb, PAZAR; PMID 19828020
- LRP1: CollecTRI, ExTRI, HTRIdb; PMID 21454812, 19828020
- MYO5B: HTRIdb; PMID 19828020
- UFC1: HTRIdb; PMID 19828020
- HMGCL: DoRothEA, HTRIdb, PAZAR; PMID 19828020
- KCNG3: HTRIdb; PMID 19828020
- SLC29A1: CollecTRI, DoRothEA, TRRUST; PMID 19853583
- PLEKHA8: DoRothEA, HTRIdb, PAZAR; PMID 19828020
- LRRC23: HTRIdb; PMID 19828020
- PNPLA7: HTRIdb; PMID 19828020
- HECTD1: HTRIdb; PMID 19828020
- MAGOHB: DoRothEA, HTRIdb, PAZAR; PMID 19828020
- ARG1: HTRIdb; PMID 19828020
- GRTP1: HTRIdb; PMID 19828020
- RAB17: DoRothEA, HTRIdb, PAZAR; PMID 19828020
- MAPKAP1: DoRothEA, PAZAR; PMID 21447827
- ENTPD4: ARACNe-GTEx, DoRothEA, PAZAR; PMID 21447827
- UGP2 (UDP-glucose pyrophosphorylase 2): DoRothEA, HTRIdb, PAZAR; PMID 19828020
- PNISR: DoRothEA, HTRIdb, PAZAR; PMID 19828020
- ANGPTL4: ARACNe-GTEx, CollecTRI, DoRothEA, GEREDB, HTRIdb, PAZAR; PMID 12099716, 19828020
- SLC2A5: DoRothEA, HTRIdb, PAZAR; PMID 19828020
- NR4A1: CollecTRI, DoRothEA, ExTRI, FANTOM4, RegNetwork, TFactS, TRED, TRRUST; PMID 14729605
- MON1B: DoRothEA, PAZAR; PMID 21447827
- INSIG1: ARACNe-GTEx, DoRothEA, HTRIdb, PAZAR; PMID 19828020
- KDM5C: CollecTRI, DoRothEA, HTRIdb, PAZAR, SIGNOR; PMID 32938217, 19828020
- AURKA: CollecTRI, DoRothEA, DoRothEA-A, ExTRI, HTRI, HTRIdb, NTNU.Curated, TFe; PMID 18562694, 19828020
- ZNF296 (zinc finger protein 296): HTRIdb; PMID 19828020
- ADAMTS1: DoRothEA, HTRIdb, PAZAR; PMID 19828020
- TMEM94: DoRothEA, HTRIdb, PAZAR; PMID 19828020
- TERT: CollecTRI, DoRothEA, ExTRI, PAZAR, RegNetwork, TFe, TRED, TRRUST; PMID 15048086, 16961934, 17699105, 18754863
- CNBD1: DoRothEA, HTRIdb, ReMap; PMID 19828020
- OR2K2: DoRothEA, PAZAR; PMID 21447827
- PRKG1 (protein kinase cGMP-dependent 1): CollecTRI, DoRothEA, ExTRI, HTRIdb, ReMap; PMID 15315937, 23958427, 19828020
- RORA: CollecTRI, DoRothEA, ExTRI, Pavlidis2021, RegNetwork, TRED, TRRUST; PMID 14742449, 15270719
- PTPRN2 (protein tyrosine phosphatase receptor type N2): DoRothEA, HTRIdb, PAZAR; PMID 19828020
- JMJD6: DoRothEA, HTRIdb, PAZAR; PMID 19828020
- NEMF: HTRIdb; PMID 19828020
- B4GALT5: ARACNe-GTEx, DoRothEA, PAZAR; PMID 21447827
- EID1: HTRIdb; PMID 19828020
- DPCD: HTRIdb; PMID 19828020
- ABHD17C: DoRothEA, PAZAR; PMID 21447827
- TMSB10: HTRIdb; PMID 19828020
- PTPRC: DoRothEA, PAZAR; PMID 21447827
- MICALL2: DoRothEA, HOCOMOCO, PAZAR; PMID 21447827
- AKT1S1: HTRIdb; PMID 19828020
- THNSL1: HTRIdb; PMID 19828020
- TYMSOS: HTRIdb; PMID 19828020
- EGFL7: HTRIdb; PMID 19828020
- CEP250: DoRothEA, HTRIdb, PAZAR; PMID 19828020
- SLC4A4 (solute carrier family 4 member 4): DoRothEA, HTRIdb, PAZAR; PMID 19828020
- AUH: HTRIdb; PMID 19828020
- SLC35E1: DoRothEA, HTRIdb, PAZAR; PMID 19828020
- PRR22 (proline rich 22): HTRIdb; PMID 19828020
- MICA: CollecTRI, DoRothEA, GEREDB, TRRUST; PMID 20566410, 21092233
- CCAR2: HTRIdb; PMID 19828020
- SEMA4B: HTRIdb; PMID 19828020
- LHFPL3: DoRothEA, PAZAR; PMID 21447827
- GTF2H1: DoRothEA, HTRIdb, PAZAR; PMID 19828020
- TMEM144: DoRothEA, HTRIdb, PAZAR; PMID 19828020
- SNAPC3: DoRothEA, HTRIdb, PAZAR; PMID 19828020, 21447827
- PES1: DoRothEA, HTRIdb, JASPAR, PAZAR; PMID 19828020
- PGK1: ARACNe-GTEx, CollecTRI, DoRothEA, DoRothEA-A, ExTRI, HTRIdb, KEGG, PAZAR, RegNetwork, SIGNOR, TFactS, TFe, TRED, TRRUST; PMID 15794924, 18024476, 19828020, 8089148
- STBD1 (starch binding domain 1): HTRIdb, PAZAR; PMID 19828020
- APOLD1: DoRothEA, HTRIdb, PAZAR; PMID 19828020
- ITGAX: HTRIdb; PMID 19828020
- RSRC2: HTRIdb; PMID 19828020
- TIMM21: DoRothEA, HTRIdb, PAZAR; PMID 19828020
- RRAGA: DoRothEA, HTRIdb, PAZAR; PMID 19828020
- SETD2: CollecTRI, DoRothEA, TRRUST; PMID 18842833, 19091749
- AK2: DoRothEA, HOCOMOCO, HTRIdb, PAZAR; PMID 19828020
- TMEM18 (transmembrane protein 18): DoRothEA, HTRIdb, PAZAR; PMID 19828020, 21447827
- SNX33: HTRIdb; PMID 19828020
- AHSA1: DoRothEA, HTRIdb, PAZAR; PMID 19828020
- BLOC1S6: HTRIdb; PMID 19828020
- NR2F2: DoRothEA, HTRIdb, PAZAR; PMID 19828020
- EFNB3: DoRothEA, PAZAR; PMID 21447827
- TAB3: HTRIdb; PMID 19828020
- CD68: HTRIdb; PMID 19828020
- PKD2L1: DoRothEA, HTRIdb, PAZAR; PMID 19828020, 21447827
- TMEM37: HTRIdb; PMID 19828020
- LUC7L3: HTRIdb; PMID 19828020
- ATP6V1G3: DoRothEA, PAZAR; PMID 21447827
- SGSM2: HTRIdb; PMID 19828020
- ALG3: HTRIdb; PMID 19828020
- NFIX: DoRothEA, HTRIdb, PAZAR; PMID 19828020
- POLRMT: DoRothEA, HTRIdb, PAZAR; PMID 19828020
- FSTL4: HTRIdb; PMID 19828020
- SKIC8: DoRothEA, HTRIdb, PAZAR; PMID 19828020
- SLC16A3: HTRIdb; PMID 19828020
- TSPAN5: DoRothEA, HTRIdb, PAZAR; PMID 19828020
- SLC25A32: ARACNe-GTEx, DoRothEA, HTRIdb, PAZAR; PMID 19828020
- KDM5B: ARACNe-GTEx, CollecTRI, DoRothEA, HTRIdb, PAZAR, SIGNOR; PMID 32938217, 19828020
- DGAT2: DoRothEA, PAZAR; PMID 21447827
- MED31: HTRIdb; PMID 19828020
- MMP2: CollecTRI, DoRothEA, GEREDB, TRRUST; PMID 10712429, 16956360, 17332917, 17335808, 17357815, 18570733, 19285046, 19950212
- OBSL1: HTRIdb; PMID 19828020
- PFKFB3: ARACNe-GTEx, CollecTRI, DoRothEA, DoRothEA-A, ExTRI, HTRIdb, KEGG, PAZAR, RegNetwork, TFe, TRED, TRRUST; PMID 11744734, 16025159, 16311927, 17143338, 19828020
- PGAP1: HTRIdb; PMID 19828020
- MARCKS: DoRothEA, HTRIdb, PAZAR; PMID 19828020
- BCL2L2: HTRIdb; PMID 19828020
- NARF: DoRothEA, HTRIdb, PAZAR; PMID 19828020
- SPG7 (SPG7 matrix AAA peptidase subunit, paraplegin): DoRothEA, HTRIdb, PAZAR; PMID 19828020
- BNIP3: CollecTRI, DoRothEA, ExTRI, GEREDB, KEGG, NTNU.Curated, PAZAR, Pavlidis2021, RegNetwork, TFactS, TFe, TRED, TRRUST; PMID 10922063, 11550088, 11559532, 12879018, 17513511, 17848618, 19745228, 20332243 and 1 more
- BCKDHA: HTRIdb; PMID 19828020
- EFNA1 (ephrin A1): HTRIdb; PMID 19828020
- CARF: HTRIdb; PMID 19828020
- ZNF2: DoRothEA, HTRIdb, PAZAR; PMID 19828020
- ZNF514 (zinc finger protein 514): HTRIdb; PMID 19828020
- STAT3: ARACNe-GTEx, CollecTRI, DoRothEA, ExTRI, KEGG, TRRUST; PMID 20924113, 23991099
- CCN2 (cellular communication network factor 2): CollecTRI, DoRothEA, ExTRI, Pavlidis2021, TFe, TRRUST; PMID 15315937, 17034590, 20450254, 23530034
- RIPOR3: DoRothEA, PAZAR; PMID 21447827
- PSMA1: DoRothEA, HTRIdb, PAZAR; PMID 19828020
- THAP4: HTRIdb; PMID 19828020
- EDN1: CollecTRI, DoRothEA, ExTRI, KEGG, RegNetwork, TFe, TRED, TRRUST; PMID 11278891, 11352889, 12023962, 17431122, 18411415, 19783678
- FANCD2: DoRothEA, PAZAR; PMID 21447827
- INHBA: DoRothEA, PAZAR, ReMap; PMID 21447827
- QPCTL: HTRIdb; PMID 19828020
- TNS1: DoRothEA, HTRIdb, PAZAR, ReMap; PMID 19828020
- TMCC1: HTRIdb; PMID 19828020
- YWHAG: ARACNe-GTEx, DoRothEA, HTRIdb, PAZAR; PMID 19828020
- DDX21 (DExD-box helicase 21): ARACNe-GTEx, DoRothEA, HTRIdb, PAZAR; PMID 19828020
- GLRX: HTRIdb; PMID 19828020
- NPY5R: HTRIdb; PMID 19828020
- DTWD2: DoRothEA, HTRIdb, PAZAR; PMID 19828020
- OXSR1: DoRothEA, HTRIdb, PAZAR; PMID 19828020
- NUMB (NUMB endocytic adaptor protein): DoRothEA, PAZAR; PMID 21447827
- PRKCQ: DoRothEA, PAZAR; PMID 21447827
- ANKZF1: DoRothEA, HTRIdb, PAZAR; PMID 19828020
- ZNF215: DoRothEA, HTRIdb, PAZAR; PMID 19828020
- TRMO (tRNA methyltransferase O): DoRothEA, HTRIdb, PAZAR; PMID 19828020
- FAM216A: DoRothEA, HTRIdb, PAZAR; PMID 19828020
- GOLT1B: HTRIdb; PMID 19828020
- FAM219A: DoRothEA, HTRIdb, PAZAR; PMID 19828020
- GNA15: ARACNe-GTEx, DoRothEA, HTRIdb, PAZAR; PMID 19828020
- NBEA: HTRIdb; PMID 19828020
- PRSS53: HTRIdb; PMID 19828020
- BID (BH3 interacting domain death agonist): CollecTRI, DoRothEA, TRRUST; PMID 15024076
- PDE5A: DoRothEA, PAZAR; PMID 21447827
- RETREG3: DoRothEA, PAZAR; PMID 21447827
- PPID: DoRothEA, HTRIdb, PAZAR; PMID 19828020
- MT-CO2: DoRothEA, HTRIdb; PMID 16818642
- TEKT2: HTRIdb; PMID 19828020
- IRF2BP2 (interferon regulatory factor 2 binding protein 2): HTRIdb; PMID 19828020
- FDX2: HTRIdb; PMID 19828020
- NOL3: HTRIdb; PMID 19828020
- ING1: DoRothEA, HTRIdb, PAZAR; PMID 19828020
- PRKCH: DoRothEA, HTRIdb, PAZAR, ReMap; PMID 19828020
- MAMDC4: HTRIdb; PMID 19828020
- MXRA7: DoRothEA, HTRIdb, PAZAR; PMID 19828020
- KRTAP4-2: DoRothEA, HTRIdb, PAZAR; PMID 19828020
- SDR39U1: HTRIdb; PMID 19828020
- DDX18: ARACNe-GTEx, DoRothEA, HTRIdb, JASPAR, PAZAR; PMID 19828020, 21447827
- KDM2A: CollecTRI, SIGNOR; PMID 32938217
- MDH1B: HTRIdb; PMID 19828020
- CLIP2: DoRothEA, PAZAR; PMID 21447827
- TPGS1: HTRIdb; PMID 19828020
- MED11: DoRothEA, HTRIdb, PAZAR; PMID 19828020
- MUC3A: CollecTRI, DoRothEA, TRRUST; PMID 16823775
- ACTL7A: HTRIdb; PMID 19828020
- KLHL11 (kelch like family member 11): DoRothEA, PAZAR; PMID 21447827
- MED13L: DoRothEA, HTRIdb, ReMap; PMID 19828020
- WDR12: HTRIdb; PMID 19828020
- KMT2E: DoRothEA, HTRIdb, PAZAR; PMID 19828020
- LCN6: HTRIdb; PMID 19828020
- ERCC2: CollecTRI, DoRothEA, ExTRI, GEREDB, TRRUST; PMID 19934262
- WASF3: CollecTRI, DoRothEA, TRRUST; PMID 22581642
- DTNA: DoRothEA, HTRIdb, PAZAR; PMID 19828020
- TMEM51: HTRIdb; PMID 19828020
- ATAT1: HTRIdb; PMID 19828020
- IMP3 (IMP U3 small nucleolar ribonucleoprotein 3): DoRothEA, HTRIdb, PAZAR; PMID 19828020
- LGALS8: ARACNe-GTEx, DoRothEA, HTRIdb, PAZAR; PMID 19828020
- HAUS6: HTRIdb; PMID 19828020
- PCF11: DoRothEA, HTRIdb, PAZAR; PMID 19828020
- WDR27: DoRothEA, PAZAR; PMID 21447827
- MICOS13: HTRIdb; PMID 19828020
- TGFB3: CollecTRI, CytReg, DoRothEA, ExTRI, KEGG, NTNU.Curated, PAZAR, RegNetwork, TFe, TRED, TRRUST; PMID 10831118, 16611863
- RPS8: DoRothEA, HTRIdb, PAZAR; PMID 19828020
- GPD1L (glycerol-3-phosphate dehydrogenase 1 like): HTRIdb; PMID 19828020
- JUND: DoRothEA, HOCOMOCO, PAZAR; PMID 21447827
- MZF1: DoRothEA, HTRIdb, JASPAR, PAZAR; PMID 19828020
- MICU1: DoRothEA, PAZAR; PMID 21447827
- VHL (von Hippel-Lindau tumor suppressor): CollecTRI, DoRothEA, ExTRI, FANTOM4, RegNetwork, TFe, TRED, TRRUST; PMID 12205091, 15930297, 15962286, 16883594, 17140440, 17482131, 21887475, 22150821 and 2 more
- SHANK2: DoRothEA, PAZAR, ReMap; PMID 21447827
- CDK7: DoRothEA, HTRIdb, PAZAR; PMID 19828020
- C2CD3: HTRIdb; PMID 19828020
- RIOK3: ARACNe-GTEx, DoRothEA, HTRIdb, PAZAR; PMID 19828020
- FTH1: DoRothEA, PAZAR; PMID 21447827
- ATP6V0D1: HTRIdb; PMID 19828020
- NREP: DoRothEA, HTRIdb, PAZAR; PMID 19828020
- CHRNB1 (cholinergic receptor nicotinic beta 1 subunit): HTRIdb; PMID 19828020
- RTN1: DoRothEA, PAZAR; PMID 21447827
- FNTB: HTRIdb; PMID 19828020
- STAMBP: DoRothEA, HTRIdb, PAZAR; PMID 19828020
- AGRP: HTRIdb; PMID 19828020
- PKIA: DoRothEA, HTRIdb, PAZAR; PMID 19828020
- TIMP2: CollecTRI, DoRothEA, TRRUST; PMID 17332917
- ZNF425: HTRIdb; PMID 19828020
- POFUT4: DoRothEA, HTRIdb, PAZAR; PMID 19828020
- SLC35E3: HTRIdb; PMID 19828020
- GPR61: DoRothEA, HTRIdb, PAZAR; PMID 19828020
- PEX3: DoRothEA, HTRIdb, PAZAR; PMID 19828020

Transcription factor: HIF1A (hypoxia inducible factor 1 subunit alpha)
